Curated chemical-gene interactions, Comparative Toxicogenomics Database
Organism: Mus musculus

Effects on cell and tissue processes:
- the compound results in decreased cell growth, in 3T3 Cells (PMID 29902415)

Compound: lapachol (MeSH C008252)
